Organism: Bifidobacterium adolescentis (strain ATCC 15703 / DSM 20083 / NCTC 11814 / E194a)

Member: Lipoprotein signal peptidase, gene lspA (BAD_1132), UniProt A1A2I0, EC 3.4.23.36
  Release of signal peptides from bacterial membrane prolipoproteins. Hydrolyzes -Xaa-Yaa-Zaa-|-(S,diacylglyceryl)Cys-, in which Xaa is hydrophobic (preferably Leu), and Yaa (Ala or Ser) and Zaa (Gly or Ala) have small, neutral side chains.
  Location: Cell membrane; Multi-pass membrane protein
  Function: This protein specifically catalyzes the removal of signal peptides from prolipoproteins.
  Evidence for the pathway: by sequence model

Pathway: lipoprotein biosynthesis (signal peptide cleavage) (protein modification) in Bifidobacterium adolescentis (strain ATCC 15703 / DSM 20083 / NCTC 11814 / E194a).
